The link between nitrogen metabolism and ectoine synthesis
Understanding the interplay of carbon and nitrogen supply for ectoines production and metabolic overflow in high density cultures of Chromohalobacter salexigens. María J. Salar-García, et al. Microb Cell Fact. 2017;16:23. PMC5299690, F3

The link between nitrogen metabolism and ectoine synthesis. Effect of the ect − mutation on the growth of C. salexigens. a The strains CHR61 (wild type, black symbols) and CHR62 (ect − mutant, white symbols) were grown in M63 glucose minimal medium with 0.75 M NaCl. b The defective growth phenotype of the mutant CHR62 strain was recovered upon growth in M63 glucose minimal medium supplemented with 20 mM ectoine as the sole nitrogen source. c Effect of the nitrogen source selected for the growth of C. salexigens. The wild type CHR61 strain was grown in in M63 minimal medium with 2.5 M NaCl and supplemented with 30 mM ammonium (black circles), 20 mM alanine (white triangles), 20 mM glutamate (black triangles) or 20 mM ectoine (white circles) as the sole nitrogen source. d Link between central metabolism and the ectoines biosynthesis pathway in C. salexigens []. Cofactors produced and/or consumed in each pathway are indicated. Glucose is transformed into pyruvate by the Entner–Doudoroff pathway and ectoines are synthesized from oxaloacetate and acetyl-CoA. e Ammonium assimilation pathways in C. salexigens: glutamate dehydrogenase (GDH) and glutamine synthetase/glutamate synthase (GS/GOGAT). Alanine is catabolized by oxidative deamination catalyzed by alanine dehydrogenase (AlaDH)*. f Overall stoichiometry of ectoine biosynthesis in C. salexigens as a function of the ammonium assimilation pathway used. Ectoine biosynthesis from glucose leads to net consumption of 1 mol of ATP if ammonia is assimilated through GDH and 3 mol of ATP if it is assimilated through the GS/GOGAT pathway**. * Genes encoding glutamate dehydrogenase (Csal1340) and alanine dehydrogenase (Csal2966) have been annotated in the genome of C. salexigens []. Five genes encoding putative glutamine synthetases are annotated: Csal0777, Csal1181, Csal1192, Csal0243, Csal0679. Glutamate synthase is a heterodimeric protein composed of two different subunits encoded by gltB (Csal0615) and gltD (Csal0616) genes. ** Hydroxyectoine biosynthesis from glucose needs additionally 1 mol NADH and 1 mol GTP due to the transformation of α-ketoglutarate into succinate by ectoine hydroxylase
